Summary of TG-FN-mediated cell adhesion and FN fibril formation pathway
RGD-independent Cell Adhesion via a Tissue Transglutaminase-Fibronectin Matrix Promotes Fibronectin Fibril Deposition and Requires Syndecan-4/2 and α5β1 Integrin Co-signaling. Zhuo Wang, et al. J Biol Chem. 2010 Dec 17;285(51):40212-40229. PMC3001003, F10

Summary of TG-FN-mediated cell adhesion and FN fibril formation pathway. As a response to stress induction/tissue injury, the increased expression of TG2 leads to its externalization and deposition into extracellular matrix and formation of TG-FN complex; meanwhile, the up-regulation and secretion of proteases, such as the matrix metalloproteinases (MMPs), start to degrade the matrix protein during matrix turnover, leading to release of the RGD motif-containing fragments, which block integrin-mediated cell adhesion, inducing the loss of cell adhesion and cell death. The direct interaction between matrix FN-bound TG2 and the heparan sulfate chains of syndecan-4 leads to activation of the inside-out signaling of β1 integrins by the binding between PKCα and the intracellular domain of β1 integrins, promoting α5β1 integrin-related cell adhesion and focal adhesion formation. As a downstream molecule of syndecan-4, syndecan-2 is activated by intracellular PKCα, without the direct interaction with the matrix TG2; this mediates cytoskeletal formation and cell contraction via activation of ROCK, whereas its extracellular domain together with any α5β1 integrins not blocked by RGD peptides capture the soluble FN molecules and mediate the FN fibril deposition process, thus maintaining cell homeostasis.

Text mining of the figure suggests these Homo sapiens genes: ACTG1, ACTG2, PRKCA, ACTB, MAPK3, ACTC1, ACTA2, PTK2, ACTA1, ASB1
